Mtmr7 (Phosphatidylinositol-3-phosphate phosphatase MTMR7, Q9Z2C9, 1), Mus musculus

Lipid metabolism enzyme curated in SwissLipids (SLP:000001925). Curated reactions: 1.

- H2O + 1,2-diacyl-sn-glycero-3-phospho-1D-myo-inositol-3-phosphate => phosphate + 1,2-diacyl-sn-glycero-3-phospho-1D-myo-inositol [RHEA:12317]